Pathway: trehalose biosynthesis
Organism: Arthrobacter ramosus

Class: Glycan biosynthesis

Member: Malto-oligosyltrehalose trehalohydrolase, gene treZ, UniProt Q9AJN6, EC 3.2.1.141
  hydrolysis of (1->4)-alpha-D-glucosidic linkage in 4-alpha-D-[(1->4)-alpha-D-glucanosyl]n trehalose to yield trehalose and (1->4)-alpha-D-glucan.
  Location: Cytoplasm
